Organism: Bifidobacterium adolescentis (strain L2-32)

Member: 20beta-hydroxysteroid dehydrogenase, gene desE, UniProt A7A7R9, EC 1.1.1.442
  cortisol + NADH + H(+) => 20beta-dihydrocortisol + NAD(+) [RHEA:86103] PMID:31209107
  20beta-dihydro-11-deoxycortisol + NAD(+) = 11-deoxycortisol + NADH + H(+) [RHEA:86115] PMID:31209107
  5beta-pregnan-3alpha,11beta,17alpha,20beta,21-pentol + NAD(+) = tetrahydrocortisol + NADH + H(+) [RHEA:86111] PMID:31209107
  20beta-dihydrocorticosterone + NAD(+) = corticosterone + NADH + H(+) [RHEA:86119] PMID:31209107
  Evidence for the pathway: curator inference (PMID:31209107)

Pathway: Steroid metabolism in Bifidobacterium adolescentis (strain L2-32).
